Curated chemical-gene interactions, Comparative Toxicogenomics Database
Organism: Homo sapiens

The compound results in increased expression of mRNA:
- ATP8A1, CPB2, DGKE, DUSP2, GJC1, HS3ST1, IL1RAP, ITGB4, KIF4A, MSLN, NUDCD3, PCDH1, PSMD11, SDC4, SOAT1, VTI1B (PMID 16823509)

The compound results in decreased expression of mRNA:
- ALG3, BTN3A1, CD84, EBI3, GARS1, PHKG1, PUF60, RO60, SLC1A6, SLC26A4, URB1 (PMID 16823509)

Interactions in context:
- CCND1 gene SNP affects the susceptibility to the compound (PMID 15845652)

Effects on cell and tissue processes:
- the compound affects the reaction [[[Methylmercury Compounds results in increased abundance of Mercury] which results in decreased interleukin-10 production] which results in decreased secretion of IL10 protein], in Serum (PMID 32007747)
- the compound affects the reaction [[[Methylmercury Compounds results in increased abundance of Mercury] which results in decreased interleukin-6 production] which results in decreased secretion of IL6 protein], in Serum (PMID 32007747)
- the compound affects the reaction [[Phthalic Acids results in increased abundance of mono(2-ethyl-5-hydroxyhexyl) phthalate] which results in decreased muscle contraction], in Hand (PMID 27581612)
- the compound affects the reaction [[Phthalic Acids results in increased abundance of mono(2-ethyl-5-oxohexyl)phthalate] which results in decreased muscle contraction], in Hand (PMID 27581612)
- the compound affects the reaction [[Phthalic Acids results in increased abundance of monobutyl phthalate] which results in decreased muscle contraction], in Hand (PMID 27581612)
- the compound affects the reaction [[[Methylmercury Compounds results in increased abundance of Mercury] which results in decreased tumor necrosis factor production] which results in decreased secretion of TNF protein], in Serum (PMID 32007747)
- the compound affects the reaction [[[Methylmercury Compounds results in increased abundance of Mercury] which results in decreased type II interferon production] which results in decreased secretion of IFNG protein], in Serum (PMID 32007747)

Compound: Fatty Acids, Omega-6 (MeSH D043371)
